SynGO synapse annotation of Sptb
Organism: Rattus norvegicus
Type: Gene Ontology causal activity model
Rationale: Antibody was directed against: "Subunit-specific antibodies to purified human erythroid β-spectrin (βIΣ1), and bovine brain α-fodrin (αIIΣ*) and β-fodrin (βIIΣ*) were generated in rabbits as described [57]." Fig.7: "Distribution of β-spectrin, β-fodrin and α-fodrin in spines" - "We chose CaMKII as the synaptic marker, as it was widespread but concentrated in spines (Fig. 7A',B',C'). We found that α-fodrin (Fig. 7A,A') and β-spectrin (Fig. 7B,B'), but not β-fodrin (Fig. 7C,C'), were often present in structures resembling spines. In overlaid images, however, α-fodrin appeared to be limited to the necks of spines and largely excluded from the heads, where CaMKII was relatively concentrated (Fig. 7A,A', insert in color image). This was not the case for β-spectrin, which was present in significant amounts in the spine heads. These results suggest that some synapses in cultured hippocampal neurons, like some regions of the soma and proximal dendrites (Fig. 6C,C'), contain β-spectrin without appreciable amounts of α-fodrin.". Experimental description: - "Hippocampal cultures were prepared following a modification of the methods of Banker and Cowan [1]. Hippocampi were removed from postnatal day 1 (P1) rat pups a..."
Gene products: Sptb

Annotated activities:
1. activity of Sptb [PMID 11454415]
   occurs in: postsynapse (part of glutamatergic synapse (part of hippocampal formation)) [PMID 11454415]